Cdh6
Organism: Mus musculus
Protein name: Cadherin-6

Ligands in cell-cell communication lists:
1. Mmp7 (Matrilysin): listed by Cain 2020, Skelly 2018
2. Cdh10 (Cadherin-10): listed by ConnectomeDB2025; PMID 29742438
3. Cdh6 (Cadherin-6): listed by ConnectomeDB2025; PMID 29742438
4. Cdh9 (Cadherin-9): listed by ConnectomeDB2025; PMID 29742438
5. Q3UN27: listed by OmniPath ligrecextra